# futalosine hydrolase
KEGG ortholog K11783
Symbol: mqnB
EC: 3.2.2.26

Reactions catalysed
Futalosine + H2O <=> Dehypoxanthine futalosine + Hypoxanthine (R08587)

Pathways
Ubiquinone and other terpenoid-quinone biosynthesis (map00130)
Metabolic pathways (map01100)
Biosynthesis of secondary metabolites (map01110)
Biosynthesis of cofactors (map01240)

Modules
Menaquinone biosynthesis, futalosine pathway (M00930)

Functional classification
Enzymes > 3. Hydrolases > 3.2  Glycosylases > 3.2.2  Hydrolysing N-glycosyl compounds > 3.2.2.26  futalosine hydrolase

References
Hiratsuka T et al. An alternative menaquinone biosynthetic pathway operating in microorganisms. Science 321:1670-3 (2008) doi:10.1126/science.1160446
